Casein kinase II complex

Organism: Homo sapiens

Subunits
Casein kinase II subunit alpha (CSNK2A1, UniProt P68400), EC 2.7.11.1. Catalytic subunit of a constitutively active serine/threonine-protein kinase complex that phosphorylates a large number of substrates containing acidic residues C-terminal to the phosphorylated serine or threonine. Regulates numerous cellular processes, such as cell cycle progression, apoptosis and transcription, as well as viral infection. May act as a regulatory node which integrates and coordinates numerous signals leading to an appropriate cellular response. During mitosis, functions as a component of the p53/TP53-dependent spindle assembly checkpoint (SAC) that maintains cyclin-B-CDK1 activity and G2 arrest in response to spindle damage. Also required for p53/TP53-mediated apoptosis, phosphorylating 'Ser-392' of p53/TP53 following UV irradiation. Can also negatively regulate apoptosis. Phosphorylates the caspases CASP9 and CASP2 and the apoptotic regulator NOL3. Phosphorylation protects CASP9 from cleavage and activation by CASP8, and inhibits the dimerization of CASP2 and activation of CASP8. Regulates transcription by direct phosphorylation of RNA polymerases I, II, III and IV. Also phosphorylates and regulates numerous transcription factors including NF-kappa-B, STAT1, CREB1, IRF1, IRF2, ATF1, SRF, MAX, JUN, FOS, MYC and MYB. Phosphorylates Hsp90 and its co-chaperones FKBP4 and CDC37, which is essential for chaperone function. Regulates Wnt signaling by phosphorylating CTNNB1 and the transcription factor LEF1. Acts as an ectokinase that phosphorylates several extracellular proteins. During viral infection, phosphorylates various proteins involved in the viral life cycles of EBV, HSV, HBV, HCV, HIV, CMV and HPV. Phosphorylates PML at 'Ser-565' and primes it for ubiquitin-mediated degradation. Plays an important role in the circadian clock function by phosphorylating ARNTL/BMAL1 at 'Ser-90' which is pivotal for its interaction with CLOCK and which controls CLOCK nuclear entry (PubMed:11239457, PubMed:11704824, PubMed:16193064, PubMed:19188443, PubMed:20625391, PubMed:22406621). Phosphorylates CCAR2 at 'Thr-454' in gastric carcinoma tissue (PubMed:24962073).
Casein kinase II subunit alpha' (CSNK2A2, UniProt P19784), EC 2.7.11.1. Casein kinases are operationally defined by their preferential utilization of acidic proteins such as caseins as substrates. The alpha and alpha' chains contain the catalytic site. Participates in Wnt signaling. CK2 phosphorylates 'Ser-392' of p53/TP53 following UV irradiation
Casein kinase 2 beta polypeptide (CSNK2B, UniProt P67870)